Reaction: NADH (MNXM10) + hexanal (MNXM8718) = (E)-hex-2-en-1-ol (MNXM1107750) + NAD(+) (MNXM8)
Not balanced or not checked.

The same reaction in each source database:
- ModelSEED: NAD + H+ + trans-2-hexenol = NADH + hexanal

Names: alcohol dehydrogenase [NAD(P)+]; ALCOHOL-DEHYDROGENASE-NADP+-RXN.c.metaexp.HEXANAL_NAD_NADH_TRANS-2-HEXENOL; alcohol dehydrogenase [NAD(P)]; alcohol:NAD(P)+ oxidoreductase; aldehyde reductase (NADPH/NADH); retinal reductase; alcohol dehydrogenase [NAD(P)(+)]
EC numbers: 1.1.1.71 (alcohol dehydrogenase [NAD(P)(+)])
Source identifiers: ModelSEED rxn36323
MetaNetX MNXR181643
